Lipid IV(A) biosynthesis in Escherichia coli (strain K12 / MC4100 / BW2952)

Class: Glycolipid biosynthesis

Sub-pathway: lipid IV(A) from (3R)-3-hydroxytetradecanoyl-[acyl-carrier-protein] and UDP-N-acetyl-alpha-D-glucosamine
Step 1 of 6: Acyl-[acyl-carrier-protein]--UDP-N-acetylglucosamine O-acyltransferase, gene lpxA (BWG_0173), UniProt C4ZRS3, EC 2.3.1.129
  a (3R)-hydroxyacyl-[ACP] + UDP-N-acetyl-alpha-D-glucosamine = a UDP-3-O-[(3R)-3-hydroxyacyl]-N-acetyl-alpha-D-glucosamine + holo-[ACP] [RHEA:67812]
  Location: Cytoplasm
  Function: Involved in the biosynthesis of lipid A, a phosphorylated glycolipid that anchors the lipopolysaccharide to the outer membrane of the cell.
  Evidence for the pathway: by sequence model
Step 2 of 6: UDP-3-O-acyl-N-acetylglucosamine deacetylase, gene lpxC (BWG_0091), UniProt C4ZRJ1, EC 3.5.1.108
  a UDP-3-O-[(3R)-3-hydroxyacyl]-N-acetyl-alpha-D-glucosamine + H2O = a UDP-3-O-[(3R)-3-hydroxyacyl]-alpha-D-glucosamine + acetate [RHEA:67816]
  Cofactors: Zn(2+)
  Function: Catalyzes the hydrolysis of UDP-3-O-myristoyl-N-acetylglucosamine to form UDP-3-O-myristoylglucosamine and acetate, the committed step in lipid A biosynthesis.
  Evidence for the pathway: by sequence model
Step 4 of 6: UDP-2,3-diacylglucosamine hydrolase, gene lpxH (BWG_0399), UniProt C4ZUX2, EC 3.6.1.54
  UDP-2-N,3-O-bis[(3R)-3-hydroxytetradecanoyl]-alpha-D-glucosamine + H2O = 2-N,3-O-bis[(3R)-3-hydroxytetradecanoyl]-alpha-D-glucosaminyl 1-phosphate + UMP + 2 H(+) [RHEA:25213]
  Cofactors: Mn(2+)
  Location: Cell inner membrane; Peripheral membrane protein; Cytoplasmic side
  Function: Hydrolyzes the pyrophosphate bond of UDP-2,3-diacylglucosamine to yield 2,3-diacylglucosamine 1-phosphate (lipid X) and UMP by catalyzing the attack of water at the alpha-P atom. Involved in the biosynthesis of lipid A, a phosphorylated glycolipid that anchors the lipopolysaccharide to the outer membrane of the cell.
  Evidence for the pathway: by sequence model
Step 5 of 6: Lipid-A-disaccharide synthase, gene lpxB (BWG_0174), UniProt C4ZRS4, EC 2.4.1.182
  2-N,3-O-bis[(3R)-3-hydroxytetradecanoyl]-alpha-D-glucosaminyl 1-phosphate + UDP-2-N,3-O-bis[(3R)-3-hydroxytetradecanoyl]-alpha-D-glucosamine = lipid A disaccharide (E. coli) + UDP + H(+) [RHEA:22668]
  a lipid X + a UDP-2-N,3-O-bis[(3R)-3-hydroxyacyl]-alpha-D-glucosamine = a lipid A disaccharide + UDP + H(+) [RHEA:67828]
  Evidence for the pathway: by sequence model
Step 6 of 6: Tetraacyldisaccharide 4'-kinase, gene lpxK (BWG_0767), UniProt C4ZQ41, EC 2.7.1.130
  a lipid A disaccharide + ATP = a lipid IVA + ADP + H(+) [RHEA:67840]
  Function: Transfers the gamma-phosphate of ATP to the 4'-position of a tetraacyldisaccharide 1-phosphate intermediate (termed DS-1-P) to form tetraacyldisaccharide 1,4'-bis-phosphate (lipid IVA).
  Evidence for the pathway: by sequence model
